ALD3 (SGD:S000004779)
GO-CAM causal activity model. Organism: Saccharomyces cerevisiae S288C.

Annotated activities:
- ALD3 has aldehyde dehydrogenase (NAD+) activity [direct assay: PMID 10407263]
- ALD3 acts in beta-alanine biosynthetic process [mutant phenotype: PMID 12586697]
- ALD3 acts in polyamine catabolic process [mutant phenotype: PMID 12586697]
Other statements:
- ALD3 (located in cytoplasm) [sequence similarity: PMID 10407263]